A KEGG ortholog group

[Functional classification]
  KEGG Orthology (KO) > Brite Hierarchies > Protein families: genetic information processing > Messenger RNA biogenesis
  KEGG Orthology (KO) > Brite Hierarchies > RNA family > Non-coding RNAs
  Messenger RNA biogenesis > Prokaryotic type > Bacterial mRNA degradation factors > Other RNA degradation factors > Bacterial Small RNA Regulators
  Non-coding RNAs > Other prokaryotic RNA > Small regulatory RNA

The ortholog described above: small regulatory RNA Spot 42
KEGG ortholog K18527
Symbol: spf

[Genes in model organisms]
  Escherichia coli K-12 MG1655: spf

[References]
  Rice PW et al. Spot 42 RNA of Escherichia coli is not an mRNA. J Bacteriol 169:3850-2 (1987) PMID:2440852
